propanal + NAD(+) + H2O = propanoate + NADH + 2 H(+)
Rhea reaction RHEA:67256

Left side:
- propanal: CHEBI:17153; formula C3H6O, charge 0; SMILES CCC=O
- NAD(+) [NAD(1−)]: CHEBI:57540; formula C21H26N7O14P2, charge -1; SMILES NC(=O)c1ccc[n+]([C@@H]2O[C@H](COP(=O)([O-])OP(=O)([O-])OC[C@H]3O[C@@H](n4cnc5c(N)ncnc54)[C@H](O)[C@@H]3O)[C@@H](O)[C@H]2O)c1
- H2O [water]: CHEBI:15377; formula H2O, charge 0; SMILES O
Right side:
- propanoate [propionate]: CHEBI:17272; formula C3H5O2, charge -1; SMILES CCC(=O)[O-]
- NADH [NADH(2−)]: CHEBI:57945; formula C21H27N7O14P2, charge -2; SMILES NC(=O)C1=CN([C@@H]2O[C@H](COP(=O)([O-])OP(=O)([O-])OC[C@H]3O[C@@H](n4cnc5c(N)ncnc54)[C@H](O)[C@@H]3O)[C@@H](O)[C@H]2O)C=CC1
- 2 x H(+) [hydron]: CHEBI:15378; formula H, charge 1; SMILES [H+]
Reaction SMILES (left to right): [H]C(=O)CC.NC(=O)C1=CC=C[N+]([C@@H]2O[C@H](COP(=O)([O-])OP(=O)([O-])OC[C@H]3O[C@@H](N4C=NC5=C4N=CN=C5N)[C@H](O)[C@@H]3O)[C@@H](O)[C@H]2O)=C1.[H]O[H]>>CCC(=O)[O-].NC(=O)C1=CN([C@@H]2O[C@H](COP(=O)([O-])OP(=O)([O-])OC[C@H]3O[C@@H](N4C=NC5=C4N=CN=C5N)[C@H](O)[C@@H]3O)[C@@H](O)[C@H]2O)C=CC1.[H+].[H+]
Status: approved, chemically balanced.
Gene Ontology function: GO:0004029 aldehyde dehydrogenase (NAD+) activity
Cross-references: MetaCyc RXN-8946
Specific form of: an aldehyde + NAD(+) + H2O = a carboxylate + NADH + 2 H(+) (RHEA:16185)

Enzymes curated in Swiss-Prot (32 proteins, 15 organisms):
- Bos taurus (Bovine): ALDH2, Aldehyde dehydrogenase, mitochondrial (P20000; physiological direction left-to-right; curator inference; PMID:1449496); ALDH1A1, Aldehyde dehydrogenase 1A1 (P48644; physiological direction left-to-right; experimental; PMID:7786847); ALDH1B1, Aldehyde dehydrogenase family 1 member B1, mitochondrial (P52476; physiological direction left-to-right; by similarity); ALDH9A1, 4-trimethylaminobutyraldehyde dehydrogenase (Q2KJH9; by similarity)
- Escherichia coli (strain K12): puuC, Gamma-glutamyl-gamma-aminobutyraldehyde dehydrogenase (P23883; experimental; PMID:18668238)
- Homo sapiens (Human): ALDH1A1, Aldehyde dehydrogenase 1A1 (P00352; physiological direction left-to-right; experimental; PMID:12941160, PMID:19296407, PMID:36966166); ALDH2, Aldehyde dehydrogenase, mitochondrial (P05091; physiological direction left-to-right; experimental; PMID:10631996, PMID:16440063); ALDH1B1, Aldehyde dehydrogenase family 1 member B1, mitochondrial (P30837; physiological direction left-to-right; experimental; PMID:20616185); ALDH9A1, 4-trimethylaminobutyraldehyde dehydrogenase (P49189; experimental; PMID:1799975)
- Oryctolagus cuniculus (Rabbit): ALDH1A1, Aldehyde dehydrogenase 1A1 (Q8MI17; physiological direction left-to-right; experimental; PMID:12941160)
- Ovis aries (Sheep): ALDH1A1, Aldehyde dehydrogenase 1A1 (P51977; physiological direction left-to-right; experimental; PMID:26373694)
- Rattus norvegicus (Rat): Aldh2, Aldehyde dehydrogenase, mitochondrial (P11884; physiological direction left-to-right; experimental; PMID:1898068); Aldh1a1, Aldehyde dehydrogenase 1A1 (P51647; physiological direction left-to-right; by similarity); Aldh1b1, Aldehyde dehydrogenase family 1 member B1, mitochondrial (Q66HF8; physiological direction left-to-right; by similarity); Aldh9a1, 4-trimethylaminobutyraldehyde dehydrogenase (Q9JLJ3; experimental; PMID:1799975)
- Saccharomyces cerevisiae (strain ATCC 204508 / S288c) (Baker's yeast): ALD4, Potassium-activated aldehyde dehydrogenase, mitochondrial (P46367; physiological direction left-to-right; experimental; PMID:9473035)
- Aromatoleum aromaticum (strain DSM 19018 / LMG 30748 / EbN1) (Azoarcus sp. (strain EbN1)): aorB, Aldehyde oxidoreductase tungsten-binding subunit AorB (Q5P143; curator inference; PMID:30766522)
- Equus caballus (Horse): ALDH2, Aldehyde dehydrogenase, mitochondrial (P12762; physiological direction left-to-right; by similarity); ALDH1A1, Aldehyde dehydrogenase 1A1 (P15437; physiological direction left-to-right; by similarity)
- Gallus gallus (Chicken): ALDH1A1, Aldehyde dehydrogenase 1A1 (P27463; physiological direction left-to-right; by similarity)
- Macaca fascicularis (Crab-eating macaque) (Cynomolgus monkey): ALDH1A1, Aldehyde dehydrogenase 1A1 (Q8HYE4; physiological direction left-to-right; by similarity)
- Mesocricetus auratus (Golden hamster): ALDH2, Aldehyde dehydrogenase, mitochondrial (P81178; physiological direction left-to-right; by similarity); ALDH1A1, Aldehyde dehydrogenase 1A1 (P86886; physiological direction left-to-right; by similarity)
- Mus musculus (Mouse): Aldh1a1, Aldehyde dehydrogenase 1A1 (P24549; physiological direction left-to-right; by similarity); Aldh2, Aldehyde dehydrogenase, mitochondrial (P47738; physiological direction left-to-right; by similarity); Aldh1b1, Aldehyde dehydrogenase family 1 member B1, mitochondrial (Q9CZS1; physiological direction left-to-right; by similarity); Aldh9a1, 4-trimethylaminobutyraldehyde dehydrogenase (Q9JLJ2; by similarity)
- Pongo abelii (Sumatran orangutan) (Pongo pygmaeus abelii): ALDH1B1, Aldehyde dehydrogenase family 1 member B1, mitochondrial (Q5R6B5; physiological direction left-to-right; by similarity); ALDH9A1, 4-trimethylaminobutyraldehyde dehydrogenase (Q5R8A4; by similarity); ALDH2, Aldehyde dehydrogenase, mitochondrial (Q5RF00; physiological direction left-to-right; by similarity)
- Sus scrofa (Pig): ALDH9A1, 4-trimethylaminobutyraldehyde dehydrogenase (Q29228; by similarity); ALDH2, Aldehyde dehydrogenase, mitochondrial (Q2XQV4; physiological direction left-to-right; by similarity)

Literature: PMID:10702312, PMID:16585745, PMID:2071588, PMID:9473035, PMID:18668238, PMID:12941160, PMID:19296407
